Arabidopsis thaliana: enzymatic reactions outside pathways, EC 2.5

Source: AraCyc

Reactions:
- 2 (2E,6E)-farnesyl pyrophosphate + NAD(P)H + H+ <=> squalene + 2 pyrophosphate + NAD(P)+ (EC 2.5.1.21; RXN-13162)
   enzyme: squalene synthase, encoded by SQS2 (AT4G34650); evidence: PMID 9363754. Note: Squalene synthase (SQS) is an endoplasmic reticulum enzyme that converts two molecules of farnesyl diphosphate into squalene. It is a bifunctional enzyme that catalyzes i) the condensation of two farnesyl diphosphate molecules into a presqualene diphosphate intermediate, then ii) the reductive rearrangement of this intermediate into squalene in the presence of NADPH and Mg2+. In Arabidopsis SQS has two isoforms: SQS1 and SQS2, which are organized in tandem array [PMID 9363754]. SQS2 is highly homologous to SQS1.
   enzyme: farnesyl-pyrophosphate farnesyltransferase, encoded by SQS1 (AT4G34640); evidence: PMID 7892265, 9363754. Note: Squalene synthase (SQS) is an endoplasmic reticulum enzyme that converts two molecules of farnesyl diphosphate into squalene. It is a bifunctional enzyme that catalyzes i) the condensation of two farnesyl diphosphate molecules into a presqualene diphosphate intermediate, then ii) the reductive rearrangement of this intermediate into squalene in the presence of NADPH and Mg2+. In Arabidopsis SQS has two isoforms: SQS1 and SQS2, which are organized in tandem array [PMID 9363754].
- spermidine + an [eIF5A-precursor]-lysine => an [eIF5A-precursor]-deoxyhypusine + propane-1,3-diamine + H+ (EC 2.5.1.46; 2.5.1.46-RXN)
   enzyme: deoxyhypusine synthase, encoded by AT5G05920
- a poly-cis-polyprenyldiphosphate + isopentenyl pyrophosphate => a poly-cis-polyprenyldiphosphate + pyrophosphate (EC 2.5.1.20; 2.5.1.20-RXN)
   enzyme: Dehydrodolichyl pyrophosphate synthase 8, encoded by AT5G60510
   enzyme: Dehydrodolichyl pyrophosphate synthase 7, encoded by AT5G60500
- S-adenosyl-L-methionine + a uridine in tRNA => a 3-[(3S)-3-amino-3-carboxypropyl]-uridine in tRNA + S-methyl-5'-thioadenosine + H+ (EC 2.5.1.25; RXN-21179)
   enzyme: tRNA-uridine aminocarboxypropyltransferase, encoded by AT5G54880, AT2G41750, AT1G03687
- isopentenyl pyrophosphate + geranylgeranyl pyrophosphate => all-trans-pentaprenyl pyrophosphate + pyrophosphate (EC 2.5.1.81; RXN-8813)
   enzyme: all-trans-geranylfarnesyl diphosphate synthase, encoded by SPS1 (AT1G78510); located in endoplasmic reticulum; evidence: PMID 12437513, 15653808, 15784989. Note: The Arabidopsis thaliana SPS1 gene was shown to encode a protein with polyprenyl diphosphate synthase activity [PMID 12437513, 15653808]. This was assessed both by phenotypical complementation of the Schizosaccharomyces pombe mutant strain Δdps1 and Δdls1 [PMID 15653808] (note that the recombinant protein was a 45-aminoacid mitochondrial targeting signal from Ppt1, which is known to be located in the mitochondria) and the purification and assay of a recombinant form of the protein [PMID 12437513]. In the latter experiment, it was shown that the enzyme can use FPP or GGPP as substrate and catalyzes the formation of a variety of polyprenyl diphosphate products ranging from C25 (geranylgeranyl pyrophosphate) to C45 (all-trans-nonaprenyl diphosphate) (SPP) but the majority is released as SPP especially when GGPP is used as the substrate [PMID 12437513]. Further enzyme characterization demonstrated that GGPP is preferred as a substrate over FPP [PMID 12437513]. Arabidopsis thaliana possesses two isozymes that catalyze the same reaction. SPS2 supplies the precursor of the plastoquinone side-chain, while SPS1 contributes to the biosynthesis of the ubiquinone side-chain [PMID 15784989].
   enzyme: geranylfarnesyl diphosphate synthase, encoded by AT1G36623, AT3G14510, AT3G14530
   enzyme: all-trans-geranylfarnesyl diphosphate synthase, encoded by SPS2 (AT1G17050); located in chloroplast; evidence: PMID 15653808, 12437513, 15784989. Note: The Arabidopsis thaliana SPS2 gene was shown to encode a protein with polyprenyl diphosphate synthase activity [PMID 15653808]. This was assessed by phenotypical complementation of the Schizosaccharomyces pombe mutant strains Δdps1 and Δdls1 [PMID 15653808] (note that the recombinant protein was a 45-aminoacid mitochondrial targeting signal from Ppt1, which is known to be located in the mitochondria) and the purification and assay of a recombinant form of the protein [PMID 12437513]. Arabidopsis thaliana possesses two isozymes that catalyze the same reaction. SPS2 supplies the precursor of the plastoquinone side-chain, while SPS1 contributes to the biosynthesis of the ubiquinone side-chain [PMID 15784989]. Characterization of the enzyme in vitro shows that SPS2 can use FPP or GGPP as substrates and catalyzes the formation of a variety of polyprenyl diphosphate products ranging from C25 (geranylgeranyl pyrophosphate) to C45 (all-trans-nonaprenyl diphosphate) (SPP) but the majority is released as SPP [PMID 15784989], especially when GGPP is used as the substrate. GGPP is the preferred substrate over FPP for SPS2 [PMID 15784989] and SPS1[PMID 12437513]
   enzyme: Geranylgeranyl pyrophosphate synthase 3, chloroplastic, encoded by GGPS3 (AT3G14550); evidence: PMID 10759500. Note: The Arabidopsis thaliana gene GGPS3 when expressed in recombinant E.coli was shown to encode for a protein catalyzing the condensation of farnesyl pyrophosphate (FPP) and isopentenyl pyrophosphate (IPP) to produce geranylgeranyl diphosphate (GGPP) [PMID 10759500]. In planta, this geranylgeranyl pyrophosphate synthase was shown to be translocated into pea chloroplasts; a result that was confirmed by the detection of the GFP-fused protein in the chloroplasts of epidermal cells and leaf guard cells, and in the etioplasts of roots [PMID 10759500].
   enzyme: Geranylgeranyl pyrophosphate synthase 11, chloroplastic, encoded by AT3G29430
- S-adenosyl 3-(methylsulfanyl)propylamine + spermidine => S-methyl-5'-thioadenosine + thermospermine + H+ (EC 2.5.1.79; RXN-11190)
   enzyme: Thermospermine synthase ACAULIS5, encoded by ACL5 (AT5G19530); evidence: PMID 10944107. Note: The Arabidopsis ACL5 gene was expressed in an E. coli heterologous expression system [PMID 10944107]. The enzyme was shown to be able to catalyze the conversion of radiolabeled spermidine into spermine.
- 2 (2E,6E)-farnesyl pyrophosphate + NADPH <=> squalene + 2 pyrophosphate + NADP+ (EC 2.5.1.21; YEAST-SQUALENE-RXN)
   enzyme: farnesyl-diphosphate farnesyltransferase, encoded by SQS1 (AT4G34640); evidence: PMID 7892265, 9363754. Note: Squalene synthase (SQS) is an endoplasmic reticulum enzyme that converts two molecules of farnesyl diphosphate into squalene. It is a bifunctional enzyme that catalyzes i) the condensation of two farnesyl diphosphate molecules into a presqualene diphosphate intermediate, then ii) the reductive rearrangement of this intermediate into squalene in the presence of NADPH and Mg2+. In Arabidopsis SQS has two isoforms: SQS1 and SQS2, which are organized in tandem array [PMID 9363754].
- S-adenosyl-L-methionine + 4-demethylwyosine37 in tRNAPhe => S-methyl-5'-thioadenosine + 7-[(3S)-3-amino-3-carboxypropyl]-4-demethylwyosine37 in tRNAPhe + H+ (EC 2.5.1.114; RXN-14518)
   enzyme: tRNA(Phe) (4-demethylwyosine(37)-C(7)) aminocarboxypropyltransferase, encoded by AT4G04670
- (2E,6E)-farnesyl pyrophosphate + 8 isopentenyl pyrophosphate => di-trans,octa-cis-undecaprenyl pyrophosphate + 8 pyrophosphate (EC 2.5.1.31; RXN-8999)
   enzyme: ditrans,polycis-undecaprenyl-diphosphate synthase [(2E,6E)-farnesyl-diphosphate specific], encoded by AT5G58784
- (2E,6E)-farnesyl pyrophosphate + 13 isopentenyl pyrophosphate <=> di-trans,trideca-cis-tetradecaprenyl pyrophosphate + 13 pyrophosphate (EC 2.5.1.87; RXN-9969)
   enzyme: ditrans,polycis-polyprenyl diphosphate synthase [(2E,6E)-farnesyl diphosphate specific], encoded by AT5G58782
   enzyme: Dehydrodolichyl pyrophosphate synthase 3, encoded by AT5G58780; evidence: PMID 22883514. Note: In addition to dolichols as glycosyl carrier lipids, seed plants have abundant polyprenols. However, the physiological significance of these polyprenols has not been elucidated because of limited information regarding cis-prenyltransferases (cPTs) which catalyze the formation of the structural backbone of Z,E-mixed polyisoprenoids. In the comprehensive identification and characterization of cPT homologues from Arabidopsis thaliana, AtHEPS was identified as a novel cis,trans-mixed heptaprenyl diphosphate synthase. AtHEPS heterologously expressed in Escherichia coli catalyzed the formation of C(35) polyisoprenoid as a major product, independent of the chain lengths of all-trans allylic primer substrates. Kinetic analyses revealed that farnesyl diphosphate was the most favorable for AtHEPS among the allylic substrates tested suggesting that AtHEPS was responsible for the formation of C(35) betulaprenol. AtHEPS partially suppressed the phenotypes of a yeast cPT mutant deficient in the biosynthesis of dolichols. Moreover, in A. thaliana cells, subcellular localization of AtHEPS on the endoplasmic reticulum was shown by using green fluorescent protein fused proteins. However, a cold-stress-inducible expression of AtHEPS suggested that AtHEPS and its product might function in response to abiotic stresses rather than in cell maintenance as a glycosyl carrier lipid on the endoplasmic reticulum [PMID 22883514].
- an all-trans-polyisoprenyl diphosphate + 4-hydroxybenzoate => a 4-hydroxy-3-polyprenylbenzoate + pyrophosphate (EC 2.5.1.39; RXN-11368)
   enzyme: 4-hydroxybenzoate nonaprenyltransferase, encoded by PPT1 (AT4G23660); evidence: PMID 173161750. Note: Arabidopsis thaliana produces a ubiquinone-9, carrying a nine-isoprene tail. However, the enzyme that catalyzes the transfer of the prenyl side chain to the benzoquione frame is called 4-hydroxybenzoate nonaprenyltransferase, since it is not specific to a particular tail length. When expressed in a Saccharomyces cerevisiae strain defective in the 4-hydroxybenzoate polyprenyl diphosphate transferase COQ2, the protein encoded by the Arabidopsis thaliana PPT1 gene was shown to complement the mutation [PMID 15604701]. The enzyme was shown to be catalyze the prenylation of a wide range of prenyl substrates ranging from geranyl pyrophosphate (C10) to CPDQT-22 (C50) [PMID 15604701]. The gene is predominantly expressed in the flower cluster. Inactivation of the gene in Arabidopsis thaliana resulted in the arrest of embryo development at an early stage of zygotic embryogenesis [PMID 15604701].
- S-adenosyl-L-methionine + an N1-methyl-pseudouridine in rRNA => S-methyl-5'-thioadenosine + an N1-methyl-N3-aminocarboxypropyl-pseudouridine in rRNA + H+ (EC 2.5.1.157; RXN-22908)
   enzyme: rRNA small subunit aminocarboxypropyltransferase, encoded by AT5G10070
- 2-[(2R,5Z)-2-carboxy-4-methylthiazol-5(2H)-ylidene]ethyl phosphate + 4-amino-2-methyl-5-(diphosphooxymethyl)pyrimidine + 2 H+ => thiamine phosphate + CO2 + pyrophosphate (EC 2.5.1.3; RXN-12611)
   enzyme: Thiamine biosynthetic bifunctional enzyme TH1, chloroplastic [Includes: Thiamine-phosphate synthase, encoded by TH1 (AT1G22940); located in chloroplast; evidence: PMID 17174261, 15326535, 9700068, 10382260, 16826377, 16666289, 17696876. Note: The TH1 gene encodes a multifunctional, chloroplast-localized protein capable of catalyzing several sequential steps in thiamine (vitamin B1) biosynthesis [PMID 17174261]. First, it leads to the production of 4-amino-2-methyl-5-(diphosphooxymethyl)pyrimidine (HMP-PP) the pyrimidine heterocyclic subunit of thiamine. Then it catalyzes the condensation of HMP-PP and 4-methyl-5-(2-phosphooxyethyl)thiazole (HET-P) to form thiamine phosphate (TMP) [PMID 17174261, 16666289]. TH1 can also phosphorylate 4-amino-2-methyl-5-pyrimidinemethanol (HMP), to generate HMP-P [PMID 17174261], but the biological relevance of this reaction remains unknown because the THIC enzyme can produce HMP-P directly from the 5-amino-1-(5-phospho-β-D-ribosyl)imidazole (AIR) precursor [PMID 15326535]. th1 mutants are thiamine auxotrophs that remain incapable of producing TMP even when supplied with exogenous HMP-PP or HET-P [PMID 16666289, 17174261]. Because vitamin B1 is a required cofactor for many enzymes involved in primary metabolism, TH1, a single copy enzyme, is essential for viability. TH1 in Arabidopsis and other plants [PMID 9700068] differs from related biosynthetic enzymes in E.coli and yeast. Three different proteins provide the comparable kinase (PdxK, ThiD) and pyrophosphorylase (ThiE) activities in E.coli (rev. in [PMID 10382260]). Meanwhile, S. cerevisiae has a bifunctional enzyme, but, instead of combining an N-terminal HMP-P kinase and with a C-terminal TMPPase activity like TH1 [PMID 9700068], the yeast enzyme (Thi6) brings together an N-terminal TMPPase activity with a C-terminal HET kinase activity (rev in [PMID 16826377]). TMPPase activity was first associated with a ~100 kD peak isolated purified from Arabidopsis extracts using gel filtration [PMID 16666289], but the predicted molecular weight of the TH1 monomer is ~56 kD. Studies on the Zea mays homolog thi3 suggest that it may exist as a dimer [PMID 17696876]. Further experiments will be needed to determine whether TH1 is enzymatically active as a monomer or part of a complex.
   enzyme: thiamine phosphate synthase, encoded by AT1G21065
- 2 geranylgeranyl pyrophosphate => 15-cis-phytoene + 2 pyrophosphate (EC 2.5.1.32; RXN-13323)
   enzyme: phytoene synthase, encoded by PSY (AT5G17230); evidence: PMID 8016277, 9351247, 12805607. Note: Phytoene synthase (PSY) catalyzes the committed step to carotenoids. The enzyme converts all-trans-geranyl-geranyl diphosphate, produced by the upstream methylerythritol phosphate pathway and geranylgeranyl pyrophosphate synthase, to 15-cis-phytoene. A cDNA encoding phytoene synthase (PSY) was isolated from Arabidopsis thaliana [PMID 8016277] based on the PSY1 cDNA of tomato. Phytoene synthase catalyzes the dimerization of two molecules of geranylgeranyl pyrophosphate to phytoene. The PSY gene was overexpressed in Arabidopsis seedlings resulting in a significant increase of one the phytoene successor intermediate β-carotene [PMID 12805607]. It has been demonstrated in phytochrome mutants of Arabidopsis thaliana that the expression of PSY is under the control of phytochrome [PMID 9351247].
- chlorophyllide b + geranylgeranyl pyrophosphate + 2 H+ => geranylgeranyl chlorophyll b + pyrophosphate (EC 2.5.1.62; RXN-7673)
   enzyme: chlorophyll synthetase, encoded by G4 (AT3G51820); evidence: PMID 8552034. Note: The Arabidopsis gene G4 was isolated from etiolated seedlings [PMID 8552034], and shown to encode for an enzyme with chlorophyll synthetase activity when heterologously expressed in E. coli. The enzyme catalyzes the esterification of both chlorophyllides a and b with identical efficiency. However their esterification was shown to occur faster in the presence of geranylgeranyl pyrophosphate (GGPP) than phytyl pyrophosphate (PhyPP). The following values were assessed for the initial esterification: 8.5 pmol.min^-1.mg^-1 protein for ChlaGG and ChlbGG, and only 3.0 and 4.0 pmol.min^-1.mg^-1 protein for ChlaPhy and ChlbPhy, respectively. The esterification continued with both GGPP and PhyPP until about 90% of the substrates were esterified (20-40 min for GGPP and 40-60 min for PhyPP). The reactions stopped after about 60 min, at which time no significant difference in the yield of products esterified with PP and Phy was detectable.
- 1-chloro-2,4-dinitrobenzene + glutathione => H+ + 2,4-dinitrophenyl-S-glutathione + chloride (EC 2.5.1.18; GST-RXN)
   enzyme: glutathione transferase, encoded by AT4G02520, AT2G29420, ATGSTF1, GSTU26 (AT1G17190), AT2G47730, GSTF9 (AT2G30860), AT2G29450
- 2-(2-carboxy-4-methylthiazol-5-yl)ethyl phosphate + 4-amino-2-methyl-5-(diphosphooxymethyl)pyrimidine + 2 H+ => thiamine phosphate + CO2 + pyrophosphate (EC 2.5.1.3; RXN-12610)
   enzyme: Thiamine biosynthetic bifunctional enzyme TH1, chloroplastic [Includes: Thiamine-phosphate synthase, encoded by TH1 (AT1G22940); located in chloroplast; evidence: PMID 17174261, 15326535, 9700068, 10382260, 16826377, 16666289, 17696876. Note: The TH1 gene encodes a multifunctional, chloroplast-localized protein capable of catalyzing several sequential steps in thiamine (vitamin B1) biosynthesis [PMID 17174261]. First, it leads to the production of 4-amino-2-methyl-5-(diphosphooxymethyl)pyrimidine (HMP-PP) the pyrimidine heterocyclic subunit of thiamine. Then it catalyzes the condensation of HMP-PP and 4-methyl-5-(2-phosphooxyethyl)thiazole (HET-P) to form thiamine phosphate (TMP) [PMID 17174261, 16666289]. TH1 can also phosphorylate 4-amino-2-methyl-5-pyrimidinemethanol (HMP), to generate HMP-P [PMID 17174261], but the biological relevance of this reaction remains unknown because the THIC enzyme can produce HMP-P directly from the 5-amino-1-(5-phospho-β-D-ribosyl)imidazole (AIR) precursor [PMID 15326535]. th1 mutants are thiamine auxotrophs that remain incapable of producing TMP even when supplied with exogenous HMP-PP or HET-P [PMID 16666289, 17174261]. Because vitamin B1 is a required cofactor for many enzymes involved in primary metabolism, TH1, a single copy enzyme, is essential for viability. TH1 in Arabidopsis and other plants [PMID 9700068] differs from related biosynthetic enzymes in E.coli and yeast. Three different proteins provide the comparable kinase (PdxK, ThiD) and pyrophosphorylase (ThiE) activities in E.coli (rev. in [PMID 10382260]). Meanwhile, S. cerevisiae has a bifunctional enzyme, but, instead of combining an N-terminal HMP-P kinase and with a C-terminal TMPPase activity like TH1 [PMID 9700068], the yeast enzyme (Thi6) brings together an N-terminal TMPPase activity with a C-terminal HET kinase activity (rev in [PMID 16826377]). TMPPase activity was first associated with a ~100 kD peak isolated purified from Arabidopsis extracts using gel filtration [PMID 16666289], but the predicted molecular weight of the TH1 monomer is ~56 kD. Studies on the Zea mays homolog thi3 suggest that it may exist as a dimer [PMID 17696876]. Further experiments will be needed to determine whether TH1 is enzymatically active as a monomer or part of a complex.
   enzyme: thiamine phosphate synthase, encoded by AT1G21065
